Signaling events mediated by VEGFR1 and VEGFR2 (part 1 of 4)
Source: NCI Pathway Interaction Database, through Pathway Commons. Organism: Homo sapiens.
The pairs below are inferred automatically from reactions and complexes. Any citations are for those, not for the pair itself.

Binary relations derived from the pathway's reactions:
Ca ++ affects CALM1 [PMID 9852580, 15381065, 15628869]; CALM2, CALM3 [PMID 9852580]; CAMKK2 [PMID 12429574, 18221855, 21310919]; CAV1 [PMID 11425855]; MAP2K3 [PMID 8663074, 8974401, 9639556, 9712898, 9786855, 11704645 and 3 more]; MAP2K6 [PMID 8663074, 8974401, 9362518, 9564042, 9639556, 9774977 and 13 more]; MAPK1, MAPK3 [PMID 1330321, 7898932, 7992057, 8223433, 8226933, 8248196 and 72 more]; NOS3 [PMID 10376602, 10376603, 10908731, 11425855, 11978735, 12171920 and 6 more]; PRKCA [PMID 8486706, 8903320, 9296496, 9398617, 11704645, 11940581 and 6 more]; PRKCB [PMID 8903320, 9296496, 10327068, 11704645, 12598525, 15905535]; PRKCD [PMID 11171046, 15541367]; RHOA [PMID 9029085, 9182672, 9600933, 10779358, 10980705, 11443056 and 17 more].
GTP affects BRAF [PMID 1386920, 7758431, 8073291, 8601312, 9560161, 10976102 and 27 more]; CBL [PMID 12649282, 17702744]; KDR, VEGFA [PMID 12649282, 16049137, 17702744, 17855507]; MAP2K3 [PMID 8663074, 8974401, 9639556, 9712898, 9786855, 11704645 and 3 more]; MAPK14 [PMID 7592586, 7693711, 7839144, 7914033, 7997261, 8622669 and 35 more]; MAPK1, MAPK3 [PMID 1330321, 7898932, 7992057, 8223433, 8226933, 8248196 and 68 more]; PIK3CA [PMID 1375946, 1381348, 1655887, 1718989, 7499247, 7509794 and 56 more]; PIK3R1 [PMID 1375946, 1381348, 1655887, 1718989, 7499247, 7509794 and 62 more]; RAF1 [PMID 1386920, 1639773, 1708096, 1990291, 1996324, 7758431 and 48 more]; ROCK1 [PMID 8641286, 9482732, 10364236, 10769020, 11336673, 11779461 and 14 more]; SRC [PMID 7513258, 10397732, 10675331, 11136732, 11160627, 11230698 and 18 more].
17beta-hydroxy-5alpha-androstan-3-one affects SRC [PMID 7513258, 10397732, 10675331, 11136732, 11257116, 11532961 and 14 more].
17beta-estradiol affects MAPK11 [PMID 8622669, 9790884, 11704645, 14724572, 17535799, 22314386 and 2 more].
nitric oxide affects CTNNA1, CTNNB1.
testosterone affects SRC [PMID 7513258, 10397732, 10675331, 11136732, 11257116, 11532961 and 13 more].
sphingosine 1-phosphate affects MAPK14 [PMID 7592586, 7693711, 7839144, 7914033, 7997261, 8622669 and 17 more]; MAPK1, MAPK3 [PMID 1330321, 7898932, 7992057, 8223433, 8226933, 8248196 and 71 more].
AKAP1 changes the state of PRKACA [PMID 21402774].
AKT1 changes the state of HSP90AA1 [PMID 10376602, 10376603, 11425855]; NOS3 [PMID 10376602, 10376603, 10671564, 10908731, 11029403, 11044445 and 113 more].
ARAP3 changes the state of RHOA [PMID 7479768, 7673236, 8021274, 8537347, 8649427, 9029085 and 88 more].
ARF1 changes the state of PIK3CA, PIK3R1 [PMID 8903320, 15494312, 16787925, 19233262, 20529868].
ARF6 changes the state of RHOA [PMID 9029085, 9600933, 10779358, 11443056, 11777936, 11779461 and 12 more].
Each of BLK, FGR changes the state of ARFGAP1 [PMID 1708307, 8125934, 8316840, 8903320, 9115251, 9388229 and 14 more]; CALM1, CALM2, CALM3 [PMID 1708307, 8125934, 8316840, 8903320, 9115251, 9398617 and 16 more]; CHN2 [PMID 1708307, 8125934, 8316840, 8903320, 9115251, 9398617 and 14 more]; HRAS [PMID 1379346, 1708307, 7637786, 7684828, 7828890, 8125934 and 44 more]; KRAS [PMID 1708307, 8125934, 8316840, 8903320, 9115251, 9398617 and 16 more]; NFATC2 [PMID 1708307, 8125934, 8316840, 8903320, 9115251, 9398617 and 14 more]; NRAS [PMID 1379346, 1708307, 8125934, 8316840, 8903320, 9115251 and 24 more]; PRKCA [PMID 1708307, 8125934, 8316840, 8319594, 8486706, 8903320 and 22 more]; PRKCB, PRKCG [PMID 1708307, 8125934, 8316840, 8319594, 8903320, 9115251 and 16 more]; PRKCD [PMID 1708307, 7935392, 8125934, 8316840, 8319594, 8903320 and 21 more]; PRKCE [PMID 1708307, 7737351, 8125934, 8316840, 8319594, 8486706 and 20 more]; PRKCH [PMID 1708307, 8125934, 8316840, 8319594, 8903320, 9115251 and 14 more]; PRKCQ [PMID 1708307, 3919143, 8125934, 8316840, 8319594, 8903320 and 20 more]; PRRT2 [PMID 1708307, 8125934, 8316840, 8903320, 9115251, 9398617 and 15 more]; RASGRP1 [PMID 1708307, 8125934, 8316840, 8903320, 9115251, 9398617 and 15 more]; RASGRP2 [PMID 1708307, 8125934, 8316840, 8903320, 9115251, 9398617 and 15 more]; RRAS [PMID 1708307, 8125934, 8316840, 8903320, 9115251, 9228027 and 22 more]; TRPC3 [PMID 1708307, 8125934, 8316840, 8903320, 9115251, 9398617 and 14 more].
BLNK changes the state of ARFGAP1 [PMID 1319997, 1708307, 2558572, 3144974, 8125934, 8316840 and 21 more]; CALM1, CALM2, CALM3 [PMID 1319997, 1708307, 2558572, 3144974, 8125934, 8316840 and 23 more]; CHN2 [PMID 1319997, 1708307, 2558572, 3144974, 8125934, 8316840 and 21 more]; HRAS [PMID 1319997, 1379346, 1708307, 2558572, 3144974, 7637786 and 51 more]; KRAS [PMID 1319997, 1708307, 2558572, 3144974, 8125934, 8316840 and 23 more]; NFATC2 [PMID 1319997, 1708307, 2558572, 3144974, 8125934, 8316840 and 21 more]; NRAS [PMID 1319997, 1379346, 1708307, 2558572, 3144974, 8125934 and 31 more]; PRKCA [PMID 1319997, 1374290, 1376928, 1599430, 1705565, 1708307 and 48 more]; PRKCB [PMID 1319997, 1374290, 1376928, 1599430, 1705565, 1708307 and 39 more]; PRKCD [PMID 1319997, 1374290, 1376928, 1599430, 1705565, 1708307 and 38 more]; PRKCE [PMID 1319997, 1374290, 1376928, 1599430, 1705565, 1708307 and 38 more]; PRKCG [PMID 1319997, 1374290, 1376928, 1599430, 1705565, 1708307 and 35 more]; PRKCH [PMID 1319997, 1374290, 1376928, 1599430, 1705565, 1708307 and 32 more]; PRKCQ [PMID 1319997, 1374290, 1376928, 1599430, 1705565, 1708307 and 38 more]; PRRT2 [PMID 1319997, 1708307, 2558572, 3144974, 8125934, 8316840 and 22 more]; RASGRP1 [PMID 1319997, 1374290, 1376928, 1599430, 1705565, 1708307 and 40 more]; RASGRP2 [PMID 1319997, 1374290, 1376928, 1599430, 1705565, 1708307 and 34 more]; RRAS [PMID 1319997, 1708307, 2558572, 3144974, 8125934, 8316840 and 29 more]; TRPC3 [PMID 1319997, 1374290, 1376928, 1599430, 1705565, 1708307 and 36 more].
BRAF changes the state of MAP2K1 [PMID 1330321, 7565670, 7565795, 7706312, 7731720, 7731726 and 191 more]; MAP2K2 [PMID 7565670, 7565795, 7706312, 7731720, 7760801, 7760835 and 136 more]; MAPK1, MAPK3 [PMID 1330321, 3287375, 7898932, 7992057, 8223433, 8226933 and 107 more].
BTK changes the state of ARFGAP1 [PMID 1319997, 1708307, 2558572, 3144974, 8125934, 8316840 and 21 more]; CALM1, CALM2, CALM3 [PMID 1319997, 1708307, 2558572, 3144974, 8125934, 8316840 and 23 more]; CHN2 [PMID 1319997, 1708307, 2558572, 3144974, 8125934, 8316840 and 21 more]; HRAS [PMID 1319997, 1379346, 1708307, 2558572, 3144974, 7637786 and 51 more]; KRAS [PMID 1319997, 1708307, 2558572, 3144974, 8125934, 8316840 and 23 more]; NFATC2 [PMID 1319997, 1708307, 2558572, 3144974, 8125934, 8316840 and 21 more]; NRAS [PMID 1319997, 1379346, 1708307, 2558572, 3144974, 8125934 and 31 more]; PRKCA [PMID 1319997, 1374290, 1376928, 1599430, 1705565, 1708307 and 54 more]; PRKCB [PMID 1319997, 1374290, 1376928, 1599430, 1705565, 1708307 and 45 more]; PRKCD [PMID 1319997, 1374290, 1376928, 1599430, 1705565, 1708307 and 54 more]; PRKCE [PMID 1319997, 1374290, 1376928, 1599430, 1705565, 1708307 and 45 more]; PRKCG [PMID 1319997, 1374290, 1376928, 1599430, 1705565, 1708307 and 35 more]; PRKCH [PMID 1319997, 1374290, 1376928, 1599430, 1705565, 1708307 and 32 more]; PRKCQ [PMID 1319997, 1374290, 1376928, 1599430, 1705565, 1708307 and 47 more]; PRRT2 [PMID 1319997, 1708307, 2558572, 3144974, 8125934, 8316840 and 22 more]; RASGRP1 [PMID 1319997, 1374290, 1376928, 1599430, 1705565, 1708307 and 48 more]; RASGRP2 [PMID 1319997, 1374290, 1376928, 1599430, 1705565, 1708307 and 42 more]; RRAS [PMID 1319997, 1708307, 2558572, 3144974, 8125934, 8316840 and 29 more]; TRPC3 [PMID 1319997, 1374290, 1376928, 1599430, 1705565, 1708307 and 43 more].
CALM1 changes the state of CAMKK2 [PMID 8929978, 9058207, 10651863, 11223463, 12429574, 12807427 and 6 more]; CAV1 [PMID 11425855]; NOS3 [PMID 10376602, 10376603, 10908731, 11425855, 11978735, 12171920 and 1 more].
Each of CALM2, CALM3 changes the state of CAMKK2 [PMID 12429574, 18221855, 21310919]; CAV1 [PMID 11425855]; NOS3 [PMID 10376602, 10376603, 10908731, 11425855, 11978735, 12171920 and 1 more].
CBL changes the state of ARFGAP1 [PMID 1708307, 8125934, 8316840, 8903320, 9115251, 9388229 and 14 more]; CALM1, CALM2, CALM3 [PMID 1708307, 8125934, 8316840, 8903320, 9115251, 9398617 and 16 more]; CHN2 [PMID 1708307, 8125934, 8316840, 8903320, 9115251, 9398617 and 14 more]; HRAS [PMID 1379346, 1708307, 7637786, 7684828, 7828890, 8125934 and 44 more]; KRAS [PMID 1708307, 8125934, 8316840, 8903320, 9115251, 9398617 and 16 more]; NFATC2 [PMID 1708307, 8125934, 8316840, 8903320, 9115251, 9398617 and 14 more]; NRAS [PMID 1379346, 1708307, 8125934, 8316840, 8903320, 9115251 and 24 more]; PLCG1 [PMID 1374684, 1381348, 1656221, 2466336, 2833705, 7517665 and 146 more]; PRKCA [PMID 1334462, 1708307, 2196173, 8125934, 8316840, 8319594 and 26 more]; PRKCB [PMID 1334462, 1708307, 2196173, 8125934, 8316840, 8319594 and 20 more]; PRKCD [PMID 1334462, 1708307, 2196173, 7499357, 7935392, 8125934 and 34 more]; PRKCE [PMID 1334462, 1708307, 2196173, 7737351, 8125934, 8316840 and 25 more]; PRKCG [PMID 1708307, 8125934, 8316840, 8319594, 8903320, 9115251 and 16 more]; PRKCH [PMID 1708307, 8125934, 8316840, 8319594, 8903320, 9115251 and 14 more]; PRKCQ [PMID 1334462, 1708307, 2196173, 3919143, 8125934, 8316840 and 27 more]; PRRT2 [PMID 1708307, 8125934, 8316840, 8903320, 9115251, 9398617 and 15 more]; RASGRP1 [PMID 1334462, 1708307, 2196173, 8125934, 8316840, 8903320 and 21 more]; RASGRP2 [PMID 1334462, 1708307, 2196173, 8125934, 8316840, 8903320 and 21 more]; RRAS [PMID 1708307, 8125934, 8316840, 8903320, 9115251, 9228027 and 22 more]; TRPC3 [PMID 1334462, 1708307, 2196173, 8125934, 8316840, 8903320 and 19 more].
CDC42 changes the state of PIK3CA, PIK3R1 [PMID 1375946, 1381348, 1718989, 7499247, 7513258, 7629060 and 35 more].
Each of CDH5, CTNNA1, CTNNB1 changes the state of PTPRJ [PMID 10428027, 18936167].
DAG1 changes the state of PRKCA [PMID 8903320, 11704645, 12598525]; PRKCB [PMID 8903320, 10327068]; PRKCD [PMID 11171046, 15541367].
DNM2 changes the state of KDR, VEGFA [PMID 12649282, 16049137, 17702744, 17855507].
FBXW11 changes the state of KDR, VEGFA [PMID 21402774].
FLT1 changes the state of PLCG1 [PMID 7513258, 8903320, 9160888, 9299537, 9398617, 9681449 and 8 more].
FYN changes the state of ARFGAP1 [PMID 1708307, 8125934, 8316840, 8903320, 9115251, 9388229 and 14 more]; CALM1, CALM2, CALM3 [PMID 1708307, 8125934, 8316840, 8903320, 9115251, 9398617 and 16 more]; CDC42 [PMID 9032261, 9799231, 11817894, 11950933, 14724572, 15005707 and 8 more]; CHN2 [PMID 1708307, 8125934, 8316840, 8903320, 9115251, 9398617 and 15 more]; HRAS [PMID 1371879, 1377053, 1379346, 1569084, 1708307, 1721591 and 143 more]; KRAS [PMID 1371879, 1377053, 1569084, 1708307, 1721591, 1898771 and 121 more]; NFATC2 [PMID 1708307, 8125934, 8316840, 8903320, 9115251, 9398617 and 14 more]; NRAS [PMID 1371879, 1377053, 1379346, 1569084, 1708307, 1721591 and 127 more]; PRKCA [PMID 1334462, 1708307, 2196173, 8125934, 8316840, 8319594 and 26 more]; PRKCB [PMID 1334462, 1708307, 2196173, 8125934, 8316840, 8319594 and 20 more]; PRKCD [PMID 1334462, 1708307, 2196173, 7499357, 7935392, 8125934 and 35 more]; PRKCE [PMID 1334462, 1708307, 2196173, 7737351, 8125934, 8316840 and 25 more]; PRKCG [PMID 1708307, 8125934, 8316840, 8319594, 8903320, 9115251 and 16 more]; PRKCH [PMID 1708307, 8125934, 8316840, 8319594, 8903320, 9115251 and 14 more]; PRKCQ [PMID 1334462, 1708307, 2196173, 3919143, 8125934, 8316840 and 27 more]; PRRT2 [PMID 1708307, 8125934, 8316840, 8903320, 9115251, 9398617 and 15 more]; RASGRP1 [PMID 1334462, 1708307, 2196173, 8125934, 8316840, 8903320 and 21 more]; RASGRP2 [PMID 1334462, 1708307, 2196173, 8125934, 8316840, 8903320 and 21 more]; RRAS [PMID 1708307, 7997267, 8125934, 8316840, 8903320, 9032297 and 28 more]; TRPC3 [PMID 1334462, 1708307, 2196173, 8125934, 8316840, 8903320 and 19 more].
GAB1 changes the state of ABI1 [PMID 1374684, 1381348, 1652056, 2466336, 2833705, 7543144 and 163 more]; ABI2, WASF1 [PMID 1374684, 1381348, 1652056, 2466336, 2833705, 7543144 and 151 more]; ADAP1 [PMID 1652056, 7982920, 8052307, 9029085, 9307042, 9593664 and 24 more]; AKT1 [PMID 1374684, 1381348, 1652056, 2466336, 2833705, 7543144 and 193 more]; AKT2 [PMID 1374684, 1381348, 1652056, 2466336, 2833705, 7543144 and 149 more]; AKT3 [PMID 1374684, 1381348, 1652056, 2466336, 2833705, 7543144 and 144 more]; APC, ARHGEF4 [PMID 1652056, 7982920, 8052307, 9029085, 9307042, 9593664 and 24 more]; ARAP3 [PMID 1652056, 7982920, 8052307, 9029085, 9307042, 9593664 and 24 more]; ARF6 [PMID 1652056, 7982920, 8052307, 9029085, 9307042, 9593664 and 27 more]; BRK1, CYFIP2, NCKAP1, WASF2 [PMID 1374684, 1381348, 1652056, 2466336, 2833705, 7543144 and 159 more]; BTK [PMID 1374684, 1381348, 1652056, 2466336, 2833705, 7543144 and 159 more]; CTNNA1, CTNNB1 [PMID 10376602, 10376603, 10908731, 11029009, 11029403, 11044445 and 14 more]; CYTH1 [PMID 1652056, 7982920, 8052307, 9029085, 9072969, 9307042 and 25 more]; CYTH2 [PMID 1652056, 7982920, 8052307, 9029085, 9072969, 9307042 and 27 more]; CYTH3 [PMID 1652056, 7982920, 8052307, 9029085, 9072969, 9307042 and 28 more]; DOK1 [PMID 1652056, 7982920, 8052307, 9029085, 9307042, 9593664 and 25 more]; EPS8 [PMID 1652056, 7982920, 8052307, 9029085, 9307042, 9593664 and 29 more]; GSN [PMID 1652056, 7982920, 8052307, 8744948, 9029085, 9307042 and 24 more]; HRAS [PMID 1549362, 1652056, 2116237, 2121370, 2833817, 7637787 and 55 more]; ITK [PMID 1374684, 1381348, 1652056, 2466336, 2833705, 7543144 and 147 more]; MTOR [PMID 1652056, 7982920, 8052307, 9029085, 9307042, 9593664 and 27 more]; PDPK1 [PMID 1374684, 1381348, 1652056, 2466336, 2833705, 7543144 and 147 more]; PIK3CA [PMID 1375946, 1381348, 1652056, 1718989, 7499247, 7513258 and 70 more]; PIK3R1 [PMID 1375946, 1381348, 1718989, 7499247, 7513258, 7629060 and 43 more]; PRKG1 [PMID 10376602, 10376603, 10908731, 11029009, 11029403, 11044445 and 14 more]; RAC1 [PMID 1374684, 1381348, 1652056, 2466336, 2833705, 7479768 and 354 more]; SGK1 [PMID 1652056, 7982920, 8052307, 9029085, 9307042, 9593664 and 25 more]; SOS1 [PMID 1374684, 1381348, 1652056, 2466336, 2833705, 7543144 and 167 more]; VAV2 [PMID 1374684, 1381348, 1652056, 2466336, 2833705, 7543144 and 155 more].
GRAP2 changes the state of ABI1 [PMID 1374684, 1381348, 1652056, 2466336, 2833705, 7543144 and 163 more]; ABI2, WASF1 [PMID 1374684, 1381348, 1652056, 2466336, 2833705, 7543144 and 151 more]; ADAP1 [PMID 1652056, 7982920, 8052307, 9029085, 9307042, 9593664 and 24 more]; AKT1 [PMID 1374684, 1381348, 1652056, 2466336, 2833705, 7543144 and 183 more]; AKT2 [PMID 1374684, 1381348, 1652056, 2466336, 2833705, 7543144 and 149 more]; AKT3 [PMID 1374684, 1381348, 1652056, 2466336, 2833705, 7543144 and 144 more]; APC, ARHGEF4 [PMID 1652056, 7982920, 8052307, 9029085, 9307042, 9593664 and 24 more]; ARAP3 [PMID 1652056, 7982920, 8052307, 9029085, 9307042, 9593664 and 24 more]; ARF6 [PMID 1652056, 7982920, 8052307, 9029085, 9307042, 9593664 and 27 more]; ARFGAP1 [PMID 1708307, 8125934, 8316840, 8903320, 9115251, 9388229 and 14 more]; BRK1, CYFIP2, NCKAP1, WASF2 [PMID 1374684, 1381348, 1652056, 2466336, 2833705, 7543144 and 159 more]; BTK [PMID 1374684, 1381348, 1652056, 2466336, 2833705, 7518558 and 157 more]; CALM1, CALM2, CALM3 [PMID 1708307, 8125934, 8316840, 8903320, 9115251, 9398617 and 16 more]; CHN2 [PMID 1708307, 8125934, 8316840, 8903320, 9115251, 9398617 and 14 more]; CYTH1 [PMID 1652056, 7982920, 8052307, 9029085, 9072969, 9307042 and 25 more]; CYTH2 [PMID 1652056, 7982920, 8052307, 9029085, 9072969, 9307042 and 27 more]; CYTH3 [PMID 1652056, 7982920, 8052307, 9029085, 9072969, 9307042 and 28 more]; DOK1 [PMID 1652056, 7982920, 8052307, 9029085, 9307042, 9593664 and 25 more]; EPS8 [PMID 1652056, 7982920, 8052307, 9029085, 9307042, 9593664 and 29 more]; GAB1 [PMID 1374684, 1381348, 1652056, 2466336, 2833705, 7543144 and 147 more]; GSN [PMID 1652056, 7982920, 8052307, 8744948, 9029085, 9307042 and 24 more]; HRAS [PMID 1379346, 1549362, 1652056, 1708307, 2116237, 2121370 and 106 more]; ITK [PMID 1652056, 7518558, 7982920, 8052307, 8629002, 8630736 and 29 more]; KRAS [PMID 1708307, 8125934, 8316840, 8903320, 9115251, 9398617 and 16 more]; MTOR [PMID 1652056, 7982920, 8052307, 9029085, 9307042, 9593664 and 27 more]; NFATC2 [PMID 1708307, 8125934, 8316840, 8903320, 9115251, 9398617 and 14 more]; NRAS [PMID 1379346, 1708307, 8125934, 8316840, 8903320, 9115251 and 24 more]; PDPK1 [PMID 1374684, 1381348, 1652056, 2466336, 2833705, 7543144 and 146 more]; PIK3CA [PMID 1652056, 7982920, 8052307, 9029085, 9307042, 9593664 and 23 more]; PRKCA [PMID 1334462, 1708307, 2196173, 7612269, 8034732, 8125934 and 31 more].
GRAP2 changes the state of PRKCB [PMID 1334462, 1708307, 2196173, 7612269, 8034732, 8125934 and 25 more]; PRKCD [PMID 1334462, 1708307, 2196173, 7499357, 7612269, 7935392 and 39 more]; PRKCE [PMID 1334462, 1708307, 2196173, 7612269, 7737351, 8034732 and 30 more]; PRKCG [PMID 1708307, 8125934, 8316840, 8319594, 8903320, 9115251 and 16 more]; PRKCH [PMID 1708307, 8125934, 8316840, 8319594, 8903320, 9115251 and 14 more]; PRKCQ [PMID 1334462, 1708307, 2196173, 3919143, 7612269, 8034732 and 32 more]; PRRT2 [PMID 1708307, 8125934, 8316840, 8903320, 9115251, 9398617 and 15 more]; RAC1 [PMID 1374684, 1381348, 1652056, 2466336, 2833705, 7543144 and 210 more]; RASGRP1 [PMID 1334462, 1708307, 2196173, 7612269, 8034732, 8125934 and 26 more]; RASGRP2 [PMID 1334462, 1708307, 2196173, 7612269, 8034732, 8125934 and 26 more]; RRAS [PMID 1708307, 8125934, 8316840, 8903320, 9115251, 9228027 and 22 more]; SGK1 [PMID 1652056, 7982920, 8052307, 9029085, 9307042, 9593664 and 25 more]; SOS1 [PMID 1374684, 1381348, 1652056, 2466336, 2833705, 7543144 and 156 more]; TRPC3 [PMID 1334462, 1708307, 2196173, 7612269, 8034732, 8125934 and 24 more]; VAV2 [PMID 1374684, 1381348, 1652056, 2466336, 2833705, 7543144 and 145 more].
GRB2 changes the state of ABI1 [PMID 1372019, 1374684, 1381348, 1652056, 2466336, 2833705 and 168 more]; ABI2, WASF1 [PMID 1372019, 1374684, 1381348, 1652056, 2466336, 2833705 and 156 more]; ADAP1 [PMID 1652056, 7982920, 8052307, 9029085, 9307042, 9593664 and 24 more]; AKT1 [PMID 1372019, 1374684, 1381348, 1652056, 2466336, 2833705 and 198 more]; AKT2 [PMID 1372019, 1374684, 1381348, 1652056, 2466336, 2833705 and 154 more]; AKT3 [PMID 1372019, 1374684, 1381348, 1652056, 2466336, 2833705 and 149 more]; APC, ARHGEF4 [PMID 1652056, 7982920, 8052307, 9029085, 9307042, 9593664 and 24 more]; ARAP3 [PMID 1652056, 7982920, 8052307, 9029085, 9307042, 9593664 and 24 more]; ARF6 [PMID 1652056, 7982920, 8052307, 9029085, 9307042, 9593664 and 27 more]; BRK1, CYFIP2, NCKAP1, WASF2 [PMID 1372019, 1374684, 1381348, 1652056, 2466336, 2833705 and 164 more]; BTK [PMID 1372019, 1374684, 1381348, 1652056, 2466336, 2833705 and 157 more]; CALM1, CALM2, CALM3 [PMID 12429574, 12640123, 18221855, 21310919]; CYTH1 [PMID 1652056, 7982920, 8052307, 9029085, 9072969, 9307042 and 25 more]; CYTH2 [PMID 1652056, 7982920, 8052307, 9029085, 9072969, 9307042 and 27 more]; CYTH3 [PMID 1652056, 7982920, 8052307, 9029085, 9072969, 9307042 and 28 more]; DOK1 [PMID 1652056, 7982920, 8052307, 9029085, 9307042, 9593664 and 26 more]; EPS8, SOS1 [PMID 1652056, 7982920, 8052307, 9029085, 9307042, 9593664 and 29 more]; GAB1 [PMID 1652056, 7982920, 8052307, 9029085, 9307042, 9593664 and 33 more]; GSN [PMID 1652056, 7982920, 8052307, 8744948, 9029085, 9307042 and 24 more]; HRAS [PMID 1371879, 1377053, 1379346, 1460037, 1532814, 1549362 and 247 more]; ITK [PMID 1652056, 7518558, 7982920, 8052307, 8629002, 8630736 and 29 more]; MTOR [PMID 1614535, 1652056, 7982920, 8052307, 9029085, 9307042 and 30 more]; PDPK1 [PMID 1372019, 1374684, 1381348, 1652056, 2466336, 2833705 and 151 more]; PIK3CA [PMID 1375946, 1381348, 1652056, 1718989, 7499247, 7513258 and 62 more]; PIK3R1 [PMID 1375946, 1381348, 1718989, 7499247, 7513258, 8383963 and 35 more]; RAC1 [PMID 1372019, 1374684, 1381348, 1652056, 2466336, 2833705 and 328 more]; SGK1 [PMID 1652056, 7982920, 8052307, 9029085, 9307042, 9593664 and 25 more]; VAV2 [PMID 1372019, 1374684, 1381348, 1652056, 2466336, 2833705 and 150 more].
HCK changes the state of ARFGAP1 [PMID 1708307, 8125934, 8316840, 8903320, 9115251, 9388229 and 14 more]; CALM1, CALM2, CALM3 [PMID 1708307, 8125934, 8316840, 8903320, 9115251, 9398617 and 16 more]; CHN2 [PMID 1708307, 8125934, 8316840, 8903320, 9115251, 9398617 and 14 more]; HRAS [PMID 1379346, 1708307, 7637786, 7684828, 7828890, 8125934 and 44 more]; KRAS [PMID 1708307, 8125934, 8316840, 8903320, 9115251, 9398617 and 22 more]; NFATC2 [PMID 1708307, 8125934, 8316840, 8903320, 9115251, 9398617 and 14 more]; NRAS [PMID 1379346, 1708307, 8125934, 8316840, 8903320, 9115251 and 24 more]; PRKCA [PMID 1334462, 1708307, 2196173, 8125934, 8316840, 8319594 and 26 more]; PRKCB [PMID 1334462, 1708307, 2196173, 8125934, 8316840, 8319594 and 20 more]; PRKCD [PMID 1334462, 1708307, 2196173, 7499357, 7935392, 8125934 and 35 more]; PRKCE [PMID 1334462, 1708307, 2196173, 7737351, 8125934, 8316840 and 25 more]; PRKCG [PMID 1708307, 8125934, 8316840, 8319594, 8903320, 9115251 and 16 more]; PRKCH [PMID 1708307, 8125934, 8316840, 8319594, 8903320, 9115251 and 14 more]; PRKCQ [PMID 1334462, 1708307, 2196173, 3919143, 8125934, 8316840 and 27 more]; PRRT2 [PMID 1708307, 8125934, 8316840, 8903320, 9115251, 9398617 and 15 more]; RASGRP1 [PMID 1334462, 1708307, 2196173, 8125934, 8316840, 8903320 and 21 more]; RASGRP2 [PMID 1334462, 1708307, 2196173, 8125934, 8316840, 8903320 and 21 more]; RRAS [PMID 1708307, 8125934, 8316840, 8903320, 9115251, 9228027 and 22 more]; TRPC3 [PMID 1334462, 1708307, 2196173, 8125934, 8316840, 8903320 and 19 more].
HRAS changes the state of ABI1 [PMID 1652056, 7982920, 8052307, 9029085, 9307042, 9593664 and 38 more]; ABI2, WASF1 [PMID 1652056, 7982920, 8052307, 9029085, 9307042, 9593664 and 25 more]; ADAP1 [PMID 1652056, 7982920, 8052307, 9029085, 9307042, 9593664 and 24 more]; AKT1 [PMID 1652056, 7637810, 7982920, 8052307, 8524413, 8617294 and 63 more]; AKT2, AKT3 [PMID 1652056, 7982920, 8052307, 9029085, 9307042, 9512493 and 24 more]; APC, ARHGEF4 [PMID 1652056, 7982920, 8052307, 9029085, 9307042, 9593664 and 24 more]; ARAP3 [PMID 1652056, 7982920, 8052307, 9029085, 9307042, 9593664 and 24 more]; ARF6 [PMID 1652056, 7982920, 8052307, 9029085, 9307042, 9593664 and 27 more]; BRK1, CYFIP2, NCKAP1 [PMID 1652056, 7982920, 8052307, 9029085, 9307042, 9593664 and 35 more]; BTK, ITK [PMID 1652056, 7982920, 8052307, 9029085, 9307042, 9326591 and 24 more]; CYTH1 [PMID 1652056, 7982920, 8052307, 9029085, 9072969, 9307042 and 25 more]; CYTH2 [PMID 1652056, 7982920, 8052307, 9029085, 9072969, 9307042 and 27 more]; CYTH3 [PMID 1652056, 7982920, 8052307, 9029085, 9072969, 9307042 and 28 more]; DOK1 [PMID 1652056, 7982920, 8052307, 9029085, 9307042, 9593664 and 25 more]; EPS8, SOS1 [PMID 1652056, 7982920, 8052307, 9029085, 9307042, 9593664 and 29 more]; GAB1 [PMID 1652056, 7982920, 8052307, 9029085, 9307042, 9593664 and 28 more]; GSN [PMID 1652056, 7982920, 8052307, 8744948, 9029085, 9307042 and 24 more]; MTOR [PMID 1652056, 7982920, 8052307, 9029085, 9307042, 9593664 and 27 more]; PDPK1 [PMID 1652056, 7982920, 8052307, 9029085, 9307042, 9593664 and 25 more]; PIK3CA [PMID 1375946, 1381348, 1652056, 1718989, 7499247, 7513258 and 55 more]; RAC1 [PMID 1652056, 7627555, 7982920, 8052307, 9029085, 9307042 and 67 more]; RAF1 [PMID 1386920, 1639773, 1708096, 1990291, 1996324, 7758431 and 49 more]; SGK1 [PMID 1652056, 7982920, 8052307, 9029085, 9307042, 9593664 and 25 more]; VAV2 [PMID 1652056, 7982920, 8052307, 9029085, 9307042, 9438848 and 25 more]; WASF2 [PMID 1652056, 7982920, 8052307, 9029085, 9307042, 9593664 and 34 more].
HSP90AA1 changes the state of AKT1 [PMID 1374684, 1381348, 2466336, 2833705, 7543144, 7624799 and 121 more]; CTNNA1, CTNNB1 [PMID 10376602, 10376603, 10908731, 11029009, 11029403, 11044445 and 14 more]; PRKG1 [PMID 10376602, 10376603, 10908731, 11029009, 11029403, 11044445 and 14 more]; RHOA [PMID 1374684, 1381348, 2466336, 2833705, 7543144, 7624799 and 141 more].
Each of HSP90AB1, NOS2, NOS3 changes the state of CTNNA1, CTNNB1 [PMID 10376602, 10376603, 10908731, 11029009, 11029403, 11044445 and 14 more]; PRKG1 [PMID 10376602, 10376603, 10908731, 11029009, 11029403, 11044445 and 14 more].
IQGAP1 changes the state of BRAF [PMID 8073291, 10976102, 14970219, 16135787, 17563371, 18567582 and 1 more]; MAPK1, MAPK3 [PMID 1330321, 3287375, 7898932, 7992057, 8223433, 8226933 and 98 more].
ITGAV changes the state of RHOA [PMID 9029085, 9600933, 10364236, 10766830, 10779358, 11443056 and 17 more]; SRC [PMID 7513258, 10397732, 10675331, 11136732, 11257116, 11532961 and 14 more].
ITGB3 changes the state of MAPK1, MAPK3 [PMID 1330321, 3287375, 7898932, 7992057, 8223433, 8226933 and 100 more]; RHOA [PMID 9029085, 9600933, 10364236, 10766830, 10779358, 11443056 and 17 more]; SRC [PMID 7513258, 10397732, 10675331, 11136732, 11257116, 11532961 and 14 more].
ITK changes the state of ARFGAP1 [PMID 1708307, 8125934, 8316840, 8903320, 9115251, 9388229 and 14 more]; CALM1, CALM2, CALM3 [PMID 1708307, 8125934, 8316840, 8903320, 9115251, 9398617 and 16 more]; CHN2 [PMID 1708307, 8125934, 8316840, 8903320, 9115251, 9398617 and 14 more]; HRAS [PMID 1379346, 1708307, 7637786, 7684828, 7828890, 8125934 and 44 more]; KRAS [PMID 1708307, 8125934, 8316840, 8903320, 9115251, 9398617 and 16 more]; NFATC2 [PMID 1708307, 8125934, 8316840, 8903320, 9115251, 9398617 and 14 more]; NRAS [PMID 1379346, 1708307, 8125934, 8316840, 8903320, 9115251 and 24 more]; PRKCA [PMID 1708307, 7612269, 8034732, 8125934, 8316840, 8319594 and 28 more]; PRKCB [PMID 1708307, 7612269, 8034732, 8125934, 8316840, 8319594 and 22 more]; PRKCD [PMID 1708307, 7499357, 7612269, 7935392, 8034732, 8125934 and 36 more]; PRKCE [PMID 1708307, 7612269, 7737351, 8034732, 8125934, 8316840 and 27 more]; PRKCG [PMID 1708307, 8125934, 8316840, 8319594, 8903320, 9115251 and 16 more]; PRKCH [PMID 1708307, 8125934, 8316840, 8319594, 8903320, 9115251 and 14 more]; PRKCQ [PMID 1708307, 3919143, 7612269, 8034732, 8125934, 8316840 and 29 more]; PRRT2 [PMID 1708307, 8125934, 8316840, 8903320, 9115251, 9398617 and 15 more]; RASGRP1 [PMID 1708307, 7612269, 8034732, 8125934, 8316840, 8903320 and 23 more]; RASGRP2 [PMID 1708307, 7612269, 8034732, 8125934, 8316840, 8903320 and 23 more]; RRAS [PMID 1708307, 8125934, 8316840, 8903320, 9115251, 9228027 and 22 more]; TRPC3 [PMID 1708307, 7612269, 8034732, 8125934, 8316840, 8903320 and 21 more].
KDR changes the state of ARF1 [PMID 20529868]; CDC42 [PMID 11817894, 14724572, 15005707, 15788770, 15897874, 16517730 and 3 more]; GAB1 [PMID 1374684, 1381348, 2466336, 2833705, 7543144, 7624799 and 117 more]; GRB2 [PMID 1374684, 1381348, 2466336, 2833705, 7543144, 7624799 and 138 more]; NOS3, PRKACA, PTPN11 [PMID 21282639]; PLCG1 [PMID 1374684, 1381348, 1656221, 2466336, 2833705, 7517665 and 152 more]; PTPRJ [PMID 10428027, 18936167]; RHOA [PMID 1374684, 1381348, 2466336, 2833705, 7543144, 7624799 and 141 more]; SRC [PMID 7513258, 10397732, 10675331, 11136732, 11257116, 11532961 and 14 more].
Each of KIRREL1, NPHS1, NPHS2 changes the state of ARFGAP1 [PMID 1708307, 8125934, 8316840, 8903320, 9115251, 9388229 and 14 more]; CALM1, CALM2, CALM3 [PMID 1708307, 8125934, 8316840, 8903320, 9115251, 9398617 and 16 more]; CHN2 [PMID 1708307, 8125934, 8316840, 8903320, 9115251, 9398617 and 14 more]; HRAS [PMID 1379346, 1708307, 7637786, 7684828, 7828890, 8125934 and 44 more]; KRAS [PMID 1708307, 8125934, 8316840, 8903320, 9115251, 9398617 and 16 more]; NFATC2 [PMID 1708307, 8125934, 8316840, 8903320, 9115251, 9398617 and 14 more]; NRAS [PMID 1379346, 1708307, 8125934, 8316840, 8903320, 9115251 and 24 more]; PRKCA [PMID 1708307, 8125934, 8316840, 8319594, 8486706, 8903320 and 22 more]; PRKCB, PRKCG [PMID 1708307, 8125934, 8316840, 8319594, 8903320, 9115251 and 16 more]; PRKCD [PMID 1708307, 7935392, 8125934, 8316840, 8319594, 8903320 and 20 more]; PRKCE [PMID 1708307, 7737351, 8125934, 8316840, 8319594, 8486706 and 20 more]; PRKCH [PMID 1708307, 8125934, 8316840, 8319594, 8903320, 9115251 and 14 more]; PRKCQ [PMID 1708307, 3919143, 8125934, 8316840, 8319594, 8903320 and 20 more]; PRRT2 [PMID 1708307, 8125934, 8316840, 8903320, 9115251, 9398617 and 15 more]; RASGRP1 [PMID 1708307, 8125934, 8316840, 8903320, 9115251, 9398617 and 15 more]; RASGRP2 [PMID 1708307, 8125934, 8316840, 8903320, 9115251, 9398617 and 15 more]; RRAS [PMID 1708307, 8125934, 8316840, 8903320, 9115251, 9228027 and 22 more]; TRPC3 [PMID 1708307, 8125934, 8316840, 8903320, 9115251, 9398617 and 14 more].

Genes (133): ABI1, ABI2, ADAP1, AKAP1, AKT1, AKT2, AKT3, APC, ARAP3, ARF1, ARF6, ARFGAP1, ARHGEF4, BLK, BLNK, BRAF, BRK1, BTK, CALM1, CALM2, CALM3, CAMKK2, CAV1, CBL, CDC42, CDH5, CHN2, CTNNA1, CTNNB1, CYFIP2, CYTH1, CYTH2, CYTH3, DAG1, DNM2, DOK1, EPS8, FBXW11, FES, FGR, FLT1, FYN, GAB1, GRAP2, GRB10, GRB2, GSN, HCK, HRAS, HSP90AA1, HSP90AB1, IQGAP1, ITGAV, ITGB3, ITK, KDR, KIRREL1, KRAS, LAT, LCK, LCP2, LYN, MAP2K1, MAP2K2, MAP2K3, MAP2K6, MAPK1, MAPK11, MAPK14, MAPK3, MAPKAPK2, MTOR, MYOF, NCK1, NCK2, NCKAP1, NEDD4, NFATC2, NOS2, NOS3, NPHS1, NPHS2, NRAS, PAK2, PDGFB, PDGFRB, PDPK1, PIK3CA, PIK3R1, PLCB1, PLCB2, PLCB3, PLCG1, PLCG2, PRKACA, PRKCA, PRKCB, PRKCD, PRKCE, PRKCG, PRKCH, PRKCQ, PRKG1, PRRT2, PTK2, PTK2B, PTPN11, PTPN6, PTPRJ, PXN, RAC1, RAF1, RASGRP1, RASGRP2, RHOA, ROCK1, RRAS, SGK1, SH2D2A, SHB, SOS1, SRC, SYK, TRPC3, VAV1, VAV2, VCL, VEGFA, VTN, WASF1, WASF2, YES1, ZAP70
Small molecules (10): 17beta-estradiol; 17beta-hydroxy-5alpha-androstan-3-one; 1D-myo-inositol 1,4,5-trisphosphate; Ca ++; GTP; L-arginine; L-citrulline; nitric oxide; sphingosine 1-phosphate; testosterone